Organism: Escherichia coli K-12 MG1655
EC: 4.2.1.46
General function: Involved in dTDP-glucose 4,6-dehydratase activity
Specific function: Catalyzes the dehydration of dTDP-D-glucose to form dTDP-6-deoxy-D-xylo-4-hexulose via a three-step process involving oxidation, dehydration and reduction

Pathways
Secondary Metabolites: enterobacterial common antigen biosynthesis (PW000959); Secondary Metabolites: enterobacterial common antigen biosynthesis 2 (PW002045); Secondary Metabolites: enterobacterial common antigen biosynthesis 3 (PW002046); Starch and sucrose metabolism (PW000941)

Reactions
dTDP-D-Glucose => dTDP-4-dehydro-6-deoxy-D-glucose + Water
TDP-Glucose => dTDP-4-dehydro-6-deoxy-D-glucose + Water

Metabolites
4,6-Dideoxy-4-oxo-dTDP-D-glucose; dTDP-D-Glucose; TDP-Glucose; Water

Gene Ontology
Function: binding; carbon-oxygen lyase activity; catalytic activity; coenzyme binding; cofactor binding; dTDP-glucose 4,6-dehydratase activity; hydro-lyase activity; lyase activity
Process: cellular metabolic process; cellular nitrogen compound metabolic process; metabolic process; nitrogen compound metabolic process; nucleobase, nucleoside, nucleotide and nucleic acid metabolic process; nucleotide-sugar metabolic process

References
PMID 9278503, PMID 1379743, PMID 11601973, PMID 16738553, PMID 11380254, PMID 7559340, PMID 16397293

Protein: dTDP-glucose 4,6-dehydratase 2 (rffG, b3788, UniProt P27830)